Interferon signaling in tuberculosis
Organism: Homo sapiens. WikiPathways WP4197.
Classified as: tuberculosis; immune response pathway

This pathway diagram is derived from Figure 6c in "The human immune response to tuberculosis and its treatment: a view from the blood" (PMID: 25703554, PMC4368415).
Proteins on this pathway have targeted assays available via the CPTAC Assay Portal.

How the pathway is wired:
- IFNa/IFNb -> IFNAR1
- IFNAR1 -> TYK2
- TYK2 -> IFNAR1
- TYK2 -> STAT1
- STAT1 -> (STAT1, STAT2)
- IFNG -> IFNGR1
- IFNGR1 -> JAK1
- JAK1 -> JAK2
- JAK1 -> STAT1
- JAK2 -> STAT1
- STAT1 -> STAT1
- STAT1 -> (IRF1, PSMB8, IRF9, TAP1, IFI35, IFITM1)
- IFNAR2 -> JAK1
- JAK1 -> STAT2
- STAT2 -> (STAT1, STAT2)
- IFNGR2 is linked to JAK2
- JAK1 -> SOCS1
- JAK2 -> SOCS1
- PTPN2 -| JAK1
- PTPN2 -| STAT1
- PTPN2 -| STAT2
- PTPN2 [nucleus] is linked to STAT1
- (DRIP150, STAT1, STAT2) is linked to IRF9 [nucleus]
- (DRIP150, STAT1, STAT2) -> (IRF9, PSMB8, OAS1, MX1, GIP2, IFITM1, IFIT1, IFI35, IFIT3, GIP3)
- PIAS1 [nucleus] -| STAT1

Members (23): IRF9, IFNG, PSMB8, OAS1, MX1, IRF1, SOCS1, STAT1, PIAS1, IFITM1, IFNGR1, PTPN2, TAP1, IFI35, IFIT1, TYK2, JAK1, IFIT3, STAT2, JAK2, IFNGR2, IFNAR1, IFNAR2

Diagram labels: Legend; Highly expressed in tuberculosis
References:
- Berry MP et al. (2010) An interferon-inducible neutrophil-driven blood transcriptional signature in human tuberculosis. Nature. PMID 20725040
- Cliff JM et al. (2013) Distinct phases of blood gene expression pattern through tuberculosis treatment reflect modulation of the humoral immune response. J Infect Dis. PMID 22872737
- Cliff JM et al. (2015) The human immune response to tuberculosis and its treatment: a view from the blood. Immunol Rev. PMID 25703554
- Bloom CI et al. (2013) Transcriptional blood signatures distinguish pulmonary tuberculosis, pulmonary sarcoidosis, pneumonias and lung cancers. PLoS One. PMID 23940611